# NorR regulon

Organism: Vibrio shilonii AK1
Source: RegPrecise 3
Regulator type: Transcription factor
Regulation mode: activator (repressor)
Size: 6 genes in 4 operons
Method: comparative genomics reconstruction; positions are relative to the first gene's start codon

Regulated operons:
- norR1. Sites: AACTGTCTAAACGACACTG at -76 (score 5.1); AGATGTCATTTAGACATTA at -52 (score 5.1); AATTGTCATATTGACAAAG at -32 (score 5.5). Genes: norR1 (VSAK1_23829): anaerobic nitric oxide reductase transcription regulator, Fis family.
- norR2. Site: TTAGGTCAATATGACTCTA at -59 (score 4.5). Genes: norR2 (VSAK1_23189): anaerobic nitric oxide reductase transcription regulator, Fis family.
- tehB. Site: TGAGGTCGTTATGACACAA at -186 (score 4.2). Genes: tehB (VSAK1_17902): tellurite resistance protein B.
- norV-norW-tehB. Sites: CTTTGTCAATATGACAATT at -182 (score 5.5); TAATGTCTAAATGACATCT at -162 (score 5.1); CAGTGTCGTTTAGACAGTT at -138 (score 5.1). Genes: norV (VSAK1_23834): Anaerobic nitric oxide reductase flavorubredoxin; norW (VSAK1_23839): Nitric oxide reductase FlRd-NAD(+) reductase (EC 1.18.1.-); tehB (VSAK1_23844): tellurite resistance protein B.

Biological process: Nitrosative stress response
Effector: Nitric oxide
Regulator family: Fis
Regulator locus tag: VSAK1_23829, VSAK1_23189
Regulog: NorR - Vibrionales
